Relations of Homo sapiens SUCO in Comparative Toxicogenomics Database, through Pathway Commons

SUCO is affected by 17beta-estradiol [PMID 31614463]; FR900359 [PMID 37730182]; aflatoxin B1 [PMID 27153756]; all-trans-retinoic acid [PMID 23724009, 33167477]; cadmium atom [PMID 35301059, 37325564]; caffeine [PMID 35688186]; carbamazepine [PMID 25979313]; cobalt dichloride [PMID 19320972]; copper(II) sulfate [PMID 19549813]; cyclosporin A [PMID 20106945, 21632981, 25562108, 27989131]; dicrotophos [PMID 28302478]; leflunomide [PMID 28988120]; paracetamol [PMID 29067470, 33387578]; sunitinib [PMID 31533062]; valproic acid [PMID 29154799].